# Cystathionine beta-lyase (STR3, YGL184C, UniProt P53101); also called CBL, Beta-cystathionase, Cysteine lyase, Sulfur transfer protein 3

Organism: Saccharomyces cerevisiae S288C
EC: 4.4.1.13
Location: Cytoplasm. Nucleus
General function: Involved in pyridoxal phosphate binding
Specific function: L-cystathionine + H(2)O = L-homocysteine + NH(3) + pyruvate

## Reactions
Homocysteine + Pyruvic acid + Ammonium => water + L-Cystathionine
Selenocystathionine + water => Selenohomocysteine + Ammonia + Pyruvic acid
L-Cystathionine + water => L-Homocysteine + Pyruvic acid + Ammonium

## Pathways
Cysteine Metabolism (PW002383); Nitrogen metabolism (PW002504); Selenocompound metabolism (PW002472); Sulfur metabolism (PW002483); Cysteine and methionine metabolism (ec00270); Nitrogen metabolism (ec00910); Selenocompound metabolism (ec00450); Sulfur metabolism (ec00920)

## Metabolites
Ammonia; Pyruvic acid; L-Cystathionine; Homocysteine; Ammonium; L-Homocysteine; water; Selenohomocysteine; Selenocystathionine

## Gene Ontology
Function: binding; cofactor binding; pyridoxal phosphate binding; carbon-sulfur lyase activity; cystathionine beta-lyase activity; catalytic activity; lyase activity
Process: sulfur amino acid metabolic process; sulfur amino acid biosynthetic process; methionine biosynthetic process; L-methionine biosynthetic process; 'de novo' L-methionine biosynthetic process; metabolic process; cellular metabolic process; cellular amino acid and derivative metabolic process; cellular amino acid metabolic process

## References
PMID 9046087, PMID 9169869, PMID 10821189, PMID 14562095